eye development enabled by hspa8 Drer
GO-CAM causal activity model. Organism: Danio rerio.

Activities:
1. activity of hspa8 [genetic interaction, mutant phenotype: PMID 36576422]
   is causally upstream of or within embryonic camera-type eye development [genetic interaction, mutant phenotype: PMID 36576422]

2. activity of mab21l2 [genetic interaction, mutant phenotype: PMID 36576422]
   is causally upstream of or within embryonic camera-type eye development [genetic interaction, mutant phenotype: PMID 36576422]

Gene products: hspa8, mab21l2